Reaction: PMF (MNXM01) [side 1] + Nucleotides (MNXM735414) [side 1] = PMF (MNXM01) [side 2] + Nucleotides (MNXM735414) [side 2]
Mass and charge balanced. Transport between compartments.
Compounds:
- PMF (MNXM01; mnx:PMF), H, charge 1, SMILES [H+]
- Nucleotides (MNXM735414; seedM:cpd27689), C5H6O3*4, charge 0, SMILES [*]OC[C@H]1O[C@@H]([*])[C@H]([*])[C@@H]1O[*]

The same reaction in each source database:
- ModelSEED: H+ [outside] + Nucleotides [outside] = H+ [inside] + Nucleotides [inside]

Names: TRANS-RXNAVI-27988.ce

Source identifiers: ModelSEED rxn29851
MetaNetX MNXR179036
